MNXR112642: R09205

Reaction: 4,5-Dihydroxybenzo[a]pyrene = Benzo[a]pyrene-cis-4,5-dihydrodiol
Not balanced or not checked.
EC numbers: 1.3.-.-

The same reaction in each source database:
- KEGG R09205: Benzo[a]pyrene-cis-4,5-dihydrodiol <=> 4,5-Dihydroxybenzo[a]pyrene
- ModelSEED rxn16067 (R09205): Benzo[a]pyrene-cis-4,5-dihydrodiol = 2 H+ + 4,5-Dihydroxybenzo[a]pyrene
